MRN complex relocalizes to nuclear foci
Signed pathway graph from Reactome. Organism: Homo sapiens.
Genes (1): NBN

gamma-H2AX:NBS1 complex at the site of double-strand break is a complex of NBN, gamma H2AX-coated DNA double-strand break ends